Protoporphyrin-IX biosynthesis in Escherichia coli O7:K1 (strain IAI39 / ExPEC)

Class: Porphyrin-containing compound metabolism

Sub-pathway: 5-aminolevulinate from L-glutamyl-tRNA(Glu)
Step 1 of 2: Glutamyl-tRNA reductase, gene hemA (ECIAI39_1546), UniProt B7NUX6, EC 1.2.1.70
  (S)-4-amino-5-oxopentanoate + tRNA(Glu) + NADP(+) = L-glutamyl-tRNA(Glu) + NADPH + H(+) [RHEA:12344]
  Function: Catalyzes the NADPH-dependent reduction of glutamyl-tRNA(Glu) to glutamate 1-semialdehyde (GSA).
  Evidence for the pathway: by sequence model
Step 2 of 2: Glutamate-1-semialdehyde 2,1-aminomutase, gene hemL (ECIAI39_0158), UniProt B7NIB7, EC 5.4.3.8
  (S)-4-amino-5-oxopentanoate = 5-aminolevulinate [RHEA:14265]
  Cofactors: pyridoxal 5'-phosphate
  Location: Cytoplasm
  Evidence for the pathway: by sequence model

Sub-pathway: coproporphyrinogen-III from 5-aminolevulinate
Step 2 of 4: Porphobilinogen deaminase, gene hemC (ECIAI39_2985), UniProt B7NTE0, EC 2.5.1.61
  4 porphobilinogen + H2O = hydroxymethylbilane + 4 NH4(+) [RHEA:13185]
  Cofactors: dipyrromethane
  Evidence for the pathway: by sequence model
Step 4 of 4: Uroporphyrinogen decarboxylase, gene hemE (ECIAI39_4387), UniProt B7NRT0, EC 4.1.1.37
  uroporphyrinogen III + 4 H(+) = coproporphyrinogen III + 4 CO2 [RHEA:19865]
  Location: Cytoplasm
  Evidence for the pathway: by sequence model

Sub-pathway: protoporphyrinogen-IX from coproporphyrinogen-III (O2 route)
Step 1 of 1: Oxygen-dependent coproporphyrinogen-III oxidase, gene hemF (ECIAI39_2581), UniProt B7NPX2, EC 1.3.3.3
  coproporphyrinogen III + O2 + 2 H(+) = protoporphyrinogen IX + 2 CO2 + 2 H2O [RHEA:18257]
  Cofactors: Mn(2+)
  Location: Cytoplasm
  Function: Involved in the heme biosynthesis. Catalyzes the aerobic oxidative decarboxylation of propionate groups of rings A and B of coproporphyrinogen-III to yield the vinyl groups in protoporphyrinogen-IX.
  Evidence for the pathway: by sequence model
